dan-shen root extract (part 1 of 2)
Rattus norvegicus, Comparative Toxicogenomics Database, MeSH C028972

Dan-shen root extract results in increased secretion of protein:
- Calca (PMID 16266795)

Dan-shen root extract results in decreased susceptibility to protein mutant form:
- Igf2 (PMID 23419388)

Interactions in context:
- [dan-shen root extract co-treated with Andrographis paniculata extract] inhibits the reaction [[Oxygen deficiency co-treated with Blood Glucose deficiency co-treated with Particulate Matter] results in decreased expression of ANGPTL7 mRNA] (PMID 33729688)
- [dan-shen root extract co-treated with Andrographis paniculata extract] results in increased expression of ANKLE1 mRNA (PMID 33729688)
- [dan-shen root extract co-treated with Andrographis paniculata extract] results in increased expression of ANLN mRNA (PMID 33729688)
- [dan-shen root extract co-treated with Andrographis paniculata extract] results in increased expression of ANPEP mRNA (PMID 33729688)
- [dan-shen root extract co-treated with Andrographis paniculata extract] results in increased expression of ARHGAP11A mRNA (PMID 33729688)
- [dan-shen root extract co-treated with Andrographis paniculata extract] results in increased expression of ARHGEF39 mRNA (PMID 33729688)
- [dan-shen root extract co-treated with Andrographis paniculata extract] inhibits the reaction [[Oxygen deficiency co-treated with Blood Glucose deficiency co-treated with Particulate Matter] results in decreased expression of ARL2BP mRNA] (PMID 33729688)
- [dan-shen root extract co-treated with Andrographis paniculata extract] results in increased expression of ASPM mRNA (PMID 33729688)
- [dan-shen root extract co-treated with Andrographis paniculata extract] inhibits the reaction [[Oxygen deficiency co-treated with Blood Glucose deficiency co-treated with Particulate Matter] results in decreased expression of AURKB mRNA] (PMID 33729688)
- dan-shen root extract inhibits the reaction [IGF2 protein mutant form results in decreased expression of BAD protein modified form] (PMID 23419388)
- dan-shen root extract inhibits the reaction [IGF2 protein mutant form results in increased expression of BAD protein] (PMID 23419388)
- Fulvestrant inhibits the reaction [dan-shen root extract inhibits the reaction [IGF2 protein mutant form results in decreased expression of BAD protein modified form]] (PMID 23419388)
- dan-shen root extract inhibits the reaction [IGF2 protein mutant form results in increased expression of BCL2L1 protein] (PMID 23419388)
- Fulvestrant inhibits the reaction [dan-shen root extract inhibits the reaction [IGF2 protein mutant form results in increased expression of BCL2L1 protein]] (PMID 23419388)
- [dan-shen root extract co-treated with Andrographis paniculata extract] inhibits the reaction [[Oxygen deficiency co-treated with Blood Glucose deficiency co-treated with Particulate Matter] results in decreased expression of BCL2L11 mRNA] (PMID 33729688)
- [dan-shen root extract co-treated with Andrographis paniculata extract] results in increased expression of BIRC5 mRNA (PMID 33729688)
- [dan-shen root extract co-treated with Andrographis paniculata extract] results in increased expression of BRIP1 mRNA (PMID 33729688)
- [dan-shen root extract co-treated with Andrographis paniculata extract] inhibits the reaction [[Oxygen deficiency co-treated with Blood Glucose deficiency co-treated with Particulate Matter] results in decreased expression of BST2 mRNA] (PMID 33729688)
- [dan-shen root extract co-treated with Andrographis paniculata extract] inhibits the reaction [[Oxygen deficiency co-treated with Blood Glucose deficiency co-treated with Particulate Matter] results in decreased expression of BUB1 mRNA] (PMID 33729688)
- [dan-shen root extract co-treated with Andrographis paniculata extract] inhibits the reaction [[Oxygen deficiency co-treated with Blood Glucose deficiency co-treated with Particulate Matter] results in decreased expression of BUB1B mRNA] (PMID 33729688)
- [dan-shen root extract co-treated with Andrographis paniculata extract] results in increased expression of C3AR1 mRNA (PMID 33729688)
- [dan-shen root extract co-treated with Andrographis paniculata extract] inhibits the reaction [[Oxygen deficiency co-treated with Blood Glucose deficiency co-treated with Particulate Matter] results in increased expression of CASP1 mRNA] (PMID 33729688)
- [dan-shen root extract co-treated with Andrographis paniculata extract] inhibits the reaction [[Oxygen deficiency co-treated with Blood Glucose deficiency co-treated with Particulate Matter] results in increased expression of CASP1 protein] (PMID 33729688)
- 2-(4-morpholinyl)-8-phenyl-4H-1-benzopyran-4-one inhibits the reaction [dan-shen root extract inhibits the reaction [IGF2 protein mutant form results in increased cleavage of and results in increased activity of CASP3 protein]] (PMID 23419388)
- dan-shen root extract inhibits the reaction [IGF2 protein mutant form results in increased cleavage of and results in increased activity of CASP3 protein] (PMID 23419388)
- Fulvestrant inhibits the reaction [dan-shen root extract inhibits the reaction [IGF2 protein mutant form results in increased cleavage of and results in increased activity of CASP3 protein]] (PMID 23419388)
- [dan-shen root extract co-treated with Andrographis paniculata extract] inhibits the reaction [[Oxygen deficiency co-treated with Blood Glucose deficiency co-treated with Particulate Matter] results in increased expression of and results in increased secretion of CCL2 protein] (PMID 33729688)
- [dan-shen root extract co-treated with Andrographis paniculata extract] inhibits the reaction [[Oxygen deficiency co-treated with Blood Glucose deficiency co-treated with Particulate Matter] results in decreased expression of CCNA2 mRNA] (PMID 33729688)
- [dan-shen root extract co-treated with Andrographis paniculata extract] inhibits the reaction [[Oxygen deficiency co-treated with Blood Glucose deficiency co-treated with Particulate Matter] results in decreased expression of CCNB1 mRNA] (PMID 33729688)
- [dan-shen root extract co-treated with Andrographis paniculata extract] results in increased expression of CD180 mRNA (PMID 33729688)
- [dan-shen root extract co-treated with Andrographis paniculata extract] results in increased expression of CD300LF mRNA (PMID 33729688)
- [dan-shen root extract co-treated with Andrographis paniculata extract] results in increased expression of CD68 mRNA (PMID 33729688)
- [dan-shen root extract co-treated with Andrographis paniculata extract] inhibits the reaction [[Oxygen deficiency co-treated with Blood Glucose deficiency co-treated with Particulate Matter] results in decreased expression of CD8A mRNA] (PMID 33729688)
- [dan-shen root extract co-treated with Andrographis paniculata extract] inhibits the reaction [[Oxygen deficiency co-treated with Blood Glucose deficiency co-treated with Particulate Matter] results in decreased expression of CDC20 mRNA] (PMID 33729688)
- [dan-shen root extract co-treated with Andrographis paniculata extract] inhibits the reaction [[Oxygen deficiency co-treated with Blood Glucose deficiency co-treated with Particulate Matter] results in decreased expression of CDC45 mRNA] (PMID 33729688)
- [dan-shen root extract co-treated with Andrographis paniculata extract] inhibits the reaction [[Oxygen deficiency co-treated with Blood Glucose deficiency co-treated with Particulate Matter] results in decreased expression of CDCA2 mRNA] (PMID 33729688)
- [dan-shen root extract co-treated with Andrographis paniculata extract] results in increased expression of CDCA3 mRNA (PMID 33729688)
- [dan-shen root extract co-treated with Andrographis paniculata extract] results in increased expression of CDCA5 mRNA (PMID 33729688)
- [dan-shen root extract co-treated with Andrographis paniculata extract] results in increased expression of CDCA8 mRNA (PMID 33729688)
- [dan-shen root extract co-treated with Andrographis paniculata extract] inhibits the reaction [[Oxygen deficiency co-treated with Blood Glucose deficiency co-treated with Particulate Matter] results in decreased expression of CDK1 mRNA] (PMID 33729688)
- [dan-shen root extract co-treated with Andrographis paniculata extract] results in increased expression of CDKN3 mRNA (PMID 33729688)
- [dan-shen root extract co-treated with Andrographis paniculata extract] inhibits the reaction [[Oxygen deficiency co-treated with Blood Glucose deficiency co-treated with Particulate Matter] results in decreased expression of CENPE mRNA] (PMID 33729688)
- [dan-shen root extract co-treated with Andrographis paniculata extract] inhibits the reaction [[Oxygen deficiency co-treated with Blood Glucose deficiency co-treated with Particulate Matter] results in decreased expression of CENPF mRNA] (PMID 33729688)
- [dan-shen root extract co-treated with Andrographis paniculata extract] results in increased expression of CENPM mRNA (PMID 33729688)
- [dan-shen root extract co-treated with Andrographis paniculata extract] results in increased expression of CENPT mRNA (PMID 33729688)
- [dan-shen root extract co-treated with Andrographis paniculata extract] results in increased expression of CENPW mRNA (PMID 33729688)
- [dan-shen root extract co-treated with Andrographis paniculata extract] inhibits the reaction [[Oxygen deficiency co-treated with Blood Glucose deficiency co-treated with Particulate Matter] results in decreased expression of CEP55 mRNA] (PMID 33729688)
- [dan-shen root extract co-treated with Andrographis paniculata extract] inhibits the reaction [[Oxygen deficiency co-treated with Blood Glucose deficiency co-treated with Particulate Matter] results in decreased expression of CES2A mRNA] (PMID 33729688)
- [dan-shen root extract co-treated with Andrographis paniculata extract] results in increased expression of CFAP44 mRNA (PMID 33729688)
- [dan-shen root extract co-treated with Andrographis paniculata extract] results in increased expression of CHAF1B mRNA (PMID 33729688)
- [dan-shen root extract co-treated with Andrographis paniculata extract] inhibits the reaction [[Oxygen deficiency co-treated with Blood Glucose deficiency co-treated with Particulate Matter] results in decreased expression of CHRDL1 mRNA] (PMID 33729688)
- [dan-shen root extract co-treated with Andrographis paniculata extract] results in increased expression of CIP2A mRNA (PMID 33729688)
- [dan-shen root extract co-treated with Andrographis paniculata extract] results in increased expression of CKAP2 mRNA (PMID 33729688)
- [dan-shen root extract co-treated with Andrographis paniculata extract] inhibits the reaction [[Oxygen deficiency co-treated with Blood Glucose deficiency co-treated with Particulate Matter] results in decreased expression of CKAP2L mRNA] (PMID 33729688)
- [dan-shen root extract co-treated with Andrographis paniculata extract] results in increased expression of CKS2 mRNA (PMID 33729688)
- [dan-shen root extract co-treated with Andrographis paniculata extract] results in increased expression of CLDN5 mRNA (PMID 33729688)
- [dan-shen root extract co-treated with Andrographis paniculata extract] results in increased expression of CLEC2DL1 mRNA (PMID 33729688)
- [dan-shen root extract co-treated with Andrographis paniculata extract] results in increased expression of CLEC4A1 mRNA (PMID 33729688)
- [dan-shen root extract co-treated with Andrographis paniculata extract] results in increased expression of CLEC4A3 mRNA (PMID 33729688)
- [dan-shen root extract co-treated with Andrographis paniculata extract] inhibits the reaction [[Oxygen deficiency co-treated with Blood Glucose deficiency co-treated with Particulate Matter] results in decreased expression of CMPK2 mRNA] (PMID 33729688)
- [dan-shen root extract co-treated with Andrographis paniculata extract] inhibits the reaction [[Oxygen deficiency co-treated with Blood Glucose deficiency co-treated with Particulate Matter] results in decreased expression of COL1A1 mRNA] (PMID 33729688)
- [dan-shen root extract co-treated with Andrographis paniculata extract] inhibits the reaction [[Oxygen deficiency co-treated with Blood Glucose deficiency co-treated with Particulate Matter] results in decreased expression of CRYL1 mRNA] (PMID 33729688)
- [dan-shen root extract co-treated with Andrographis paniculata extract] results in increased expression of CX3CR1 mRNA (PMID 33729688)
- [dan-shen root extract co-treated with Andrographis paniculata extract] inhibits the reaction [[Oxygen deficiency co-treated with Blood Glucose deficiency co-treated with Particulate Matter] results in decreased expression of CXCL10 mRNA] (PMID 33729688)
- dan-shen root extract inhibits the reaction [IGF2 protein mutant form results in increased expression of CYCS protein] (PMID 23419388)
- [dan-shen root extract co-treated with Andrographis paniculata extract] inhibits the reaction [[Oxygen deficiency co-treated with Blood Glucose deficiency co-treated with Particulate Matter] results in decreased expression of CYS1 mRNA] (PMID 33729688)
- [dan-shen root extract co-treated with Andrographis paniculata extract] results in increased expression of DCX mRNA (PMID 33729688)
- [dan-shen root extract co-treated with Andrographis paniculata extract] results in increased expression of DEPDC1 mRNA (PMID 33729688)
- [dan-shen root extract co-treated with Andrographis paniculata extract] inhibits the reaction [[Oxygen deficiency co-treated with Blood Glucose deficiency co-treated with Particulate Matter] results in decreased expression of DHX58 mRNA] (PMID 33729688)
- [dan-shen root extract co-treated with Andrographis paniculata extract] inhibits the reaction [[Oxygen deficiency co-treated with Blood Glucose deficiency co-treated with Particulate Matter] results in decreased expression of DIAPH3 mRNA] (PMID 33729688)
- [dan-shen root extract co-treated with Andrographis paniculata extract] inhibits the reaction [[Oxygen deficiency co-treated with Blood Glucose deficiency co-treated with Particulate Matter] results in decreased expression of DLGAP5 mRNA] (PMID 33729688)
- [dan-shen root extract co-treated with Andrographis paniculata extract] results in increased expression of DNASE1L3 mRNA (PMID 33729688)
- [dan-shen root extract co-treated with Andrographis paniculata extract] inhibits the reaction [[Oxygen deficiency co-treated with Blood Glucose deficiency co-treated with Particulate Matter] results in decreased expression of DTX3L mRNA] (PMID 33729688)
- [dan-shen root extract co-treated with Andrographis paniculata extract] results in increased expression of DUSP18 mRNA (PMID 33729688)
- [dan-shen root extract co-treated with Andrographis paniculata extract] results in increased expression of E2F8 mRNA (PMID 33729688)
- [dan-shen root extract co-treated with Andrographis paniculata extract] results in increased expression of ECT2 mRNA (PMID 33729688)
- [dan-shen root extract co-treated with Andrographis paniculata extract] inhibits the reaction [[Oxygen deficiency co-treated with Blood Glucose deficiency co-treated with Particulate Matter] results in decreased expression of EGFL6 mRNA] (PMID 33729688)
- [dan-shen root extract co-treated with Andrographis paniculata extract] inhibits the reaction [[Oxygen deficiency co-treated with Blood Glucose deficiency co-treated with Particulate Matter] results in decreased expression of EIF2AK2 mRNA] (PMID 33729688)
- [dan-shen root extract co-treated with Andrographis paniculata extract] inhibits the reaction [[Oxygen deficiency co-treated with Blood Glucose deficiency co-treated with Particulate Matter] results in decreased expression of EME1 mRNA] (PMID 33729688)
- [dan-shen root extract co-treated with Andrographis paniculata extract] inhibits the reaction [[Oxygen deficiency co-treated with Blood Glucose deficiency co-treated with Particulate Matter] results in decreased expression of EPHX1 mRNA] (PMID 33729688)
- [dan-shen root extract co-treated with Andrographis paniculata extract] inhibits the reaction [[Oxygen deficiency co-treated with Blood Glucose deficiency co-treated with Particulate Matter] results in decreased expression of EPSTI1 mRNA] (PMID 33729688)
- [dan-shen root extract co-treated with Andrographis paniculata extract] results in increased expression of ERCC6L mRNA (PMID 33729688)
- [dan-shen root extract co-treated with Andrographis paniculata extract] results in increased expression of ESCO2 mRNA (PMID 33729688)
- [dan-shen root extract co-treated with Andrographis paniculata extract] results in increased expression of ESPL1 mRNA (PMID 33729688)
- [dan-shen root extract co-treated with Andrographis paniculata extract] results in increased expression of EXO1 mRNA (PMID 33729688)
- [dan-shen root extract co-treated with Andrographis paniculata extract] results in increased expression of FAAH mRNA (PMID 33729688)
- [dan-shen root extract co-treated with Andrographis paniculata extract] inhibits the reaction [[Oxygen deficiency co-treated with Blood Glucose deficiency co-treated with Particulate Matter] results in decreased expression of FAM111A mRNA] (PMID 33729688)
- [dan-shen root extract co-treated with Andrographis paniculata extract] results in increased expression of FAM83D mRNA (PMID 33729688)
- [dan-shen root extract co-treated with Andrographis paniculata extract] results in increased expression of FANCD2 mRNA (PMID 33729688)
- [dan-shen root extract co-treated with Andrographis paniculata extract] results in increased expression of FBLN2 mRNA (PMID 33729688)
- [dan-shen root extract co-treated with Andrographis paniculata extract] inhibits the reaction [[Oxygen deficiency co-treated with Blood Glucose deficiency co-treated with Particulate Matter] results in decreased expression of FBXO39 mRNA] (PMID 33729688)
- [dan-shen root extract co-treated with Andrographis paniculata extract] inhibits the reaction [[Oxygen deficiency co-treated with Blood Glucose deficiency co-treated with Particulate Matter] results in decreased expression of FBXW10 mRNA] (PMID 33729688)
- [dan-shen root extract co-treated with Andrographis paniculata extract] inhibits the reaction [[Oxygen deficiency co-treated with Blood Glucose deficiency co-treated with Particulate Matter] results in decreased expression of FCGR3A mRNA] (PMID 33729688)
- [dan-shen root extract co-treated with Andrographis paniculata extract] inhibits the reaction [[Oxygen deficiency co-treated with Blood Glucose deficiency co-treated with Particulate Matter] results in decreased expression of FCRL2 mRNA] (PMID 33729688)
- [dan-shen root extract co-treated with Andrographis paniculata extract] results in increased expression of FOLR2 mRNA (PMID 33729688)
- [dan-shen root extract co-treated with Andrographis paniculata extract] inhibits the reaction [[Oxygen deficiency co-treated with Blood Glucose deficiency co-treated with Particulate Matter] results in decreased expression of FOXM1 mRNA] (PMID 33729688)
- [dan-shen root extract co-treated with Andrographis paniculata extract] inhibits the reaction [[Oxygen deficiency co-treated with Blood Glucose deficiency co-treated with Particulate Matter] results in decreased expression of GABRB2 mRNA] (PMID 33729688)
- [dan-shen root extract co-treated with Andrographis paniculata extract] results in increased expression of GAS2L3 mRNA (PMID 33729688)
- [dan-shen root extract co-treated with Andrographis paniculata extract] inhibits the reaction [[Oxygen deficiency co-treated with Blood Glucose deficiency co-treated with Particulate Matter] results in decreased expression of GBP2 mRNA] (PMID 33729688)
- [dan-shen root extract co-treated with Andrographis paniculata extract] inhibits the reaction [[Oxygen deficiency co-treated with Blood Glucose deficiency co-treated with Particulate Matter] results in decreased expression of GBP4 mRNA] (PMID 33729688)
- [dan-shen root extract co-treated with Andrographis paniculata extract] inhibits the reaction [[Oxygen deficiency co-treated with Blood Glucose deficiency co-treated with Particulate Matter] results in decreased expression of GBP5 mRNA] (PMID 33729688)
- [dan-shen root extract co-treated with Andrographis paniculata extract] inhibits the reaction [[Oxygen deficiency co-treated with Blood Glucose deficiency co-treated with Particulate Matter] results in decreased expression of GBP7 mRNA] (PMID 33729688)
- [dan-shen root extract co-treated with Andrographis paniculata extract] results in increased expression of GDF3 mRNA (PMID 33729688)
- [dan-shen root extract co-treated with Andrographis paniculata extract] results in increased expression of GINS1 mRNA (PMID 33729688)
- dan-shen root extract inhibits the reaction [IGF2 protein mutant form results in increased expression of GNAQ protein] (PMID 23419388)
- Fulvestrant inhibits the reaction [dan-shen root extract inhibits the reaction [IGF2 protein mutant form results in increased expression of GNAQ protein]] (PMID 23419388)
- [dan-shen root extract co-treated with Andrographis paniculata extract] results in increased expression of GPNMB mRNA (PMID 33729688)
- [dan-shen root extract co-treated with Andrographis paniculata extract] results in increased expression of GZMC mRNA (PMID 33729688)
- [dan-shen root extract co-treated with Andrographis paniculata extract] inhibits the reaction [[Oxygen deficiency co-treated with Blood Glucose deficiency co-treated with Particulate Matter] results in decreased expression of HERC6 mRNA] (PMID 33729688)
- [dan-shen root extract co-treated with Andrographis paniculata extract] results in increased expression of HLF mRNA (PMID 33729688)
- [dan-shen root extract co-treated with Andrographis paniculata extract] inhibits the reaction [[Oxygen deficiency co-treated with Blood Glucose deficiency co-treated with Particulate Matter] results in decreased expression of HMMR mRNA] (PMID 33729688)
- [dan-shen root extract co-treated with Andrographis paniculata extract] inhibits the reaction [[Oxygen deficiency co-treated with Blood Glucose deficiency co-treated with Particulate Matter] results in decreased expression of IER2 mRNA] (PMID 33729688)
- [dan-shen root extract co-treated with Andrographis paniculata extract] inhibits the reaction [[Oxygen deficiency co-treated with Blood Glucose deficiency co-treated with Particulate Matter] results in decreased expression of IFGGA4L mRNA] (PMID 33729688)
- [dan-shen root extract co-treated with Andrographis paniculata extract] inhibits the reaction [[Oxygen deficiency co-treated with Blood Glucose deficiency co-treated with Particulate Matter] results in decreased expression of IFI27L2B mRNA] (PMID 33729688)
- [dan-shen root extract co-treated with Andrographis paniculata extract] inhibits the reaction [[Oxygen deficiency co-treated with Blood Glucose deficiency co-treated with Particulate Matter] results in decreased expression of IFI35 mRNA] (PMID 33729688)
- [dan-shen root extract co-treated with Andrographis paniculata extract] inhibits the reaction [[Oxygen deficiency co-treated with Blood Glucose deficiency co-treated with Particulate Matter] results in decreased expression of IFI44 mRNA] (PMID 33729688)
- [dan-shen root extract co-treated with Andrographis paniculata extract] inhibits the reaction [[Oxygen deficiency co-treated with Blood Glucose deficiency co-treated with Particulate Matter] results in decreased expression of IFI44L mRNA] (PMID 33729688)
- [dan-shen root extract co-treated with Andrographis paniculata extract] inhibits the reaction [[Oxygen deficiency co-treated with Blood Glucose deficiency co-treated with Particulate Matter] results in decreased expression of IFI47 mRNA] (PMID 33729688)
- [dan-shen root extract co-treated with Andrographis paniculata extract] inhibits the reaction [[Oxygen deficiency co-treated with Blood Glucose deficiency co-treated with Particulate Matter] results in decreased expression of IFIT1 mRNA] (PMID 33729688)
- [dan-shen root extract co-treated with Andrographis paniculata extract] inhibits the reaction [[Oxygen deficiency co-treated with Blood Glucose deficiency co-treated with Particulate Matter] results in decreased expression of IFIT2 mRNA] (PMID 33729688)
- [dan-shen root extract co-treated with Andrographis paniculata extract] inhibits the reaction [[Oxygen deficiency co-treated with Blood Glucose deficiency co-treated with Particulate Matter] results in decreased expression of IFIT3 mRNA] (PMID 33729688)
- dan-shen root extract inhibits the reaction [IGF2 protein mutant form results in increased activity of IGF2R protein] (PMID 23419388)
- dan-shen root extract inhibits the reaction [IGF2 protein mutant form results in increased expression of IGF2R protein] (PMID 23419388)
- Fulvestrant inhibits the reaction [dan-shen root extract inhibits the reaction [IGF2 protein mutant form results in increased expression of IGF2R protein]] (PMID 23419388)
- Fulvestrant inhibits the reaction [dan-shen root extract results in decreased susceptibility to IGF2 protein mutant form] (PMID 23419388)
- [dan-shen root extract co-treated with Andrographis paniculata extract] inhibits the reaction [[Oxygen deficiency co-treated with Blood Glucose deficiency co-treated with Particulate Matter] results in decreased expression of IGTP mRNA] (PMID 33729688)
- [dan-shen root extract co-treated with Andrographis paniculata extract] inhibits the reaction [[Oxygen deficiency co-treated with Blood Glucose deficiency co-treated with Particulate Matter] results in increased expression of and results in increased secretion of IL18 protein] (PMID 33729688)
- [dan-shen root extract co-treated with Andrographis paniculata extract] inhibits the reaction [[Oxygen deficiency co-treated with Blood Glucose deficiency co-treated with Particulate Matter] results in increased expression of and results in increased secretion of IL1A protein] (PMID 33729688)
- [dan-shen root extract co-treated with Andrographis paniculata extract] results in decreased expression of and results in decreased secretion of IL1B protein (PMID 33729688)
- [dan-shen root extract co-treated with Andrographis paniculata extract] inhibits the reaction [[Oxygen deficiency co-treated with Blood Glucose deficiency co-treated with Particulate Matter] results in increased expression of and results in increased secretion of IL33 protein] (PMID 33729688)
- [dan-shen root extract co-treated with Andrographis paniculata extract] inhibits the reaction [[Oxygen deficiency co-treated with Blood Glucose deficiency co-treated with Particulate Matter] results in increased expression of and results in increased secretion of IL6 protein] (PMID 33729688)
- [dan-shen root extract co-treated with Andrographis paniculata extract] inhibits the reaction [[Oxygen deficiency co-treated with Blood Glucose deficiency co-treated with Particulate Matter] results in decreased expression of IRF7 mRNA] (PMID 33729688)
- [dan-shen root extract co-treated with Andrographis paniculata extract] inhibits the reaction [[Oxygen deficiency co-treated with Blood Glucose deficiency co-treated with Particulate Matter] results in decreased expression of IRGM mRNA] (PMID 33729688)
